# Mgrn1 (mahogunin, ring finger 1)

Organism: Mus musculus
Source: UbiBrowser, known E3 ligase substrates

E3 family: RING

Substrates (1):
- Tsg101 (tumor susceptibility gene 101): PMID 22199232
